Curated lipid reactions of one Vibrio vulnificus enzyme (SwissLipids):

1. hexadecanoyl-CoA + L-lysyl-/S-(2E,6E)-farnesyl-L-cysteinyl-[protein] => CoA + H(+) + N(6)-hexadecanoyl-L-lysyl-/S-(2E,6E)-farnesyl-L-cysteinyl-[protein] (RHEA:59769)

Together, these records describe RTX toxin RtxA {ECO:0000313|EMBL:ADV76433.1} (E9K6Y9), Vibrio vulnificus.